The Mitochondrial Protein Translocase (MPT) Family (TC 3.A.8)

Transporter Classification Database family. Class 3: Primary Active Transporters; subclass 3.A: P-P-bond-hydrolysis-driven transporters. Superfamily: Outer Membrane Pore-forming Protein IV (OMPP-IV) Superfamily. 6 transport systems.

3.A.8.1.1  Mitochondrial protein translocase (MPT) (Chacinska et al., 2005; Mokranjac et al., 2005; Bihlmaier et al., 2007). The crystal structure of the intermembrane space domain of yeast Tim50 has been solved to 1.83 Å resolution (Qian et al., 2011). A protruding beta-hairpin of Tim50 is crucial for interaction with Tim23, providing a molecular basis for the cooperation of Tim50 and Tim23 in preprotein translocation to the protein-conducting channel of the mitochondrial inner membrane (Qian et al., 2011). TIM23-mediates insertion of transmembrane α-helices into the mitochondrial inner membrane (Botelho et al., 2011). The TIM23 channel undergoes structural changes in response to the energized state of the membrane, the pmf (Malhotra et al. 2013). TMS1 in TIM23 is required for homodimerization while it and TMS2 are involved in pre-protein binding in the channel (Pareek et al. 2013). The Tom40 outer membrane channel may be a 19 β-stranded barrel, possibly homologous to the VDAC porins (TC# 1.B.8) (Lackey et al. 2014). Tim23 and Tim17 interact with each other as well as Tim44 and Pam17, respectively. These last two proteins may serve regulatory functions (Ting et al. 2014). Tom20, 22, 40 and 70 recognize presequences in various mitochondrially targetted proteins (Melin et al. 2015; Melin et al. 2014). In the 4 TMS TIM17 protein, mutations in TMSs1 and 2 impair the interaction of Tim17 with Tim23, whereas mutations in TM3 compromise binding of the import motor (Demishtein-Zohary et al. 2017); further, residues in the matrix-facing region of Tim17 involved in binding of the import motor were identified. TIM22, forms an intramolecular disulfide bond in yeast and humans. If not oxidized, they do not properly integrate into the membrane complex, and the lack of Tim17 oxidation disrupts the TIM23 translocase complex (Wrobel et al. 2016). Mgr2 (TC# 1.A.111.1.3) and Pam18 are involved in precursormembrane protein quality control (Schendzielorz et al. 2018). Tom7 and OMA1 play reciprocal roles during mitochondrial import and activation of the PTEN-induced kinase 1, PINK1, in humans (Sekine et al. 2019). Organellar beta-barrel proteins are unique as most of them do not contain typical targeting information in the form of an N-terminal cleavable targeting signal. Instead, targeting and surface recognition of mitochondrial beta-barrel proteins in yeast, humans and plants depends on the hydrophobicity of the last beta-hairpin of the beta-barrel. Klinger et al. 2019 demonstrated that hydrophobicity is not sufficient for the discrimination of targeting to chloroplasts or mitochondria. Using atVDAC1 (TC# 1.B.8.1.15) and psOEP24 (1.B.28.1.1) they showed that the presence of a hydrophilic amino acid at the C-terminus of the penultimate beta-strand is required for mitochondrial targeting. A mutation of the chloroplast beta-barrel protein psOEP24 which mimics such a profile is efficiently targeted to mitochondria (Klinger et al. 2019). The high-resolution cryo-EM structures of the core TOM complex from Saccharomyces cerevisiae in dimeric and tetrameric forms have been determined (Tucker and Park 2019). Dimeric TOM consists of two copies each of five proteins arranged in two-fold symmetry: pore-forming beta-barrel protein Tom40 and four auxiliary alpha-helical transmembrane proteins. The pore of each Tom40 has an overall negatively charged inner surface due to multiple functionally important acidic patches. The tetrameric complex is a dimer of dimeric TOM, which may be capable of forming higher-order oligomers. Negatively charged residues in the N-terminus of Tim17 are critical for the preprotein-induced gating of the TIM23 translocase, possibly by recognizing the positive charges in the leader sequence of the substrate proteins (Meier et al. 2005). Tom22, Tom40 and Tom7 have been observed in primorial eukaryotes, arguing that these subunits were core to the complex early in evolution (Maćasev et al. 2004). The assembly of the Tim22 complex have been studied () Kumar et al. 2020. The intermembrane space (IMS) and TMS4 regions of Tim22 are required for interactions with membrane-embedded subunits, including Tim54, Tim18, and Sdh3, and thereby maintain the functional architecture of the TIM22 translocase. The TMS1 and TMS2 regions of Tim22 are important for association with Tim18, whereas TMS3 is exclusively required for the interaction with Sdh3 (Kumar et al. 2020). TIM8.13 and TIM9.10 are chaparone proteins that form complexes, Tim23/TIM8.13 and Tim23/TIM9.10 complexes. TIM8.13 uses transient salt bridges to interact with the hydrophilic part of its client, but its interactions to the transmembrane part are weaker than in TIM9.10. Consequently, TIM9.10 outcompetes TIM8.13 in binding hydrophobic clients, while TIM8.13 is tuned to a few clients with both hydrophilic and hydrophobic parts (Sučec et al. 2020). The TOM complex is a multisubunit membrane protein complex consisting of a beta-barrel protein Tom40 and six alpha-helical transmembrane (TM) proteins, receptor subunits Tom20, Tom22, and Tom70, and regulatory subunits Tom5, Tom6, and Tom7 (Araiso et al. 2020). CryoEM structures showed a symmetric dimer containing five different subunits including Tom22. Different translocation paths within the Tom40 import channel seem to be present for different classes of translocating precursor proteins (Araiso et al. 2020). The Mgr2 subunit of the TIM23 complex regulates membrane insertion of marginal stop-transfer signals in the mitochondrial inner membrane (Lee et al. 2020). The architecture of the human TIM22 complex has been examined by chemical crosslinking (Valpadashi et al. 2021). The TIM22 complex mediates the import of sideroflexins and is required for efficient mitochondrial one-carbon metabolism (Jackson et al. 2021). About 60% of more than 1,000 different mitochondrial proteins are synthesised with amino-terminal targeting signals, termed presequences, which form positively charged amphiphilic α-helices. TIM23 sorts the presequence proteins into the inner membrane or matrix. Various views including regulatory and coupling functions have been reported on the essential TIM23 subunit Tim17. The interaction of Tim17 with matrix-targeted and inner membrane-sorted preproteins occurs during translocation in the native membrane environment. Fielden et al. 2023 showed that Tim17 contains conserved negative charges close to the intermembrane space side of the bilayer, which are essential to initiate presequence protein translocation along a distinct transmembrane cavity of Tim17 for both classes of preproteins. The amphiphilic character of mitochondrial presequences directly matches this Tim17-dependent translocation mechanism. This mechanism permits direct lateral release of transmembrane segments of inner membrane-sorted precursors into the inner membrane (Fielden et al. 2023). Tom20 acts as a dynamic gatekeeper, guiding preproteins into the pores of the TOM complex. Ornelas et al. 2023 analyzed the interactions of Tom20 with other TOM subunits, presented insight into the structure of the TOM holo complex, and suggested a translocation mechanism. Distinct structural motifs are necessary for targeting and import of Tim17 in Trypanosoma brucei mitochondrion (Darden et al. 2024). Inactivation of TIM complex components leads to a decrease in the level of DNA import into Arabidopsis mitochondria (Tarasenko et al. 2023). Intermembrane proteins involved in uniport and assembly of other intermembrane proteins include Mia40 or TIM40 (403aas with 1 TMS near the N-terminus; P36046) and Erv1 (Mitochondrial FAD-linked sulfhydryl oxidase, P27882) (Chacinska et al., 2004; Grumbt et al., 2007). Frameshift mutations in the Timm8a1 (Timm8A, Ddp1, Tim8a) gene in mouse leads to an abnormal mitochondrial structure in the brain, correlating with hearing and memory impairment (Song et al. 2021). Sengers syndrome caused by biallelic TIMM29 variants and RNAi silencing in Drosophila orthologue recapitulates the human phenotype (Shalata et al. 2025).
Example: Intermembrane (IM) proteins involved in uniport and assembly of other intermembrane proteins, Mia40 and Erv1 (Chacinska et al., 2004; Grumbt et al., 2007): Mia40 (403 aas, P36046) Erv1 (189 aas, P27882) [Yeast, fungi (animals), MPT of Saccharomyces cerevisiae, Outer Membrane Translocase Tom5 (channel regulator) Tom6 (channel regulator) Tom7 (channel regulator) Tom20 (receptor) Tom22 (receptor) Tom40 (channel) (involved in sorting) Tom70 (receptor), Inner Membrane Translocase #1 (Tim23 complex) Tim17 (channel protein) Tim23 (channel protein) Tim44 (ATP-dependent motor) Tim14 (J protein; PAM18; Ylr008c) (motor component) Tim16 (Pam16) (motor component) Tim21 (may regulate protein import by binding to both the translocase of the outer membrane (TOM) and presequence-associated motor (PAM) complexes) Mge1 (motor component) Mdj2 (J protein that can replace Tim14), Intermembrane Chaperone for the Tim23 Complex Tim50, Inner Membrane Translocase #2 (Tim22 complex) Tim22 (channel protein) Tim54 (channel protein) Tim18 (channel protein), Intermembrane Chaperones for the Tim22 Complex Tim8 (targeting protein) Tim9 (targeting protein) Tim10 (targeting protein) Tim13 (targeting protein)]
Substrates: protein polypeptide chain
Proteins: TIM9 (O74700) - Mitochondrial import inner membrane translocase subunit TIM9 - Saccharomyces cerevisiae (strain ATCC 204508 / S288c) (Baker's yeast) - Mitochondrion inner membrane / Peripheral membrane protein / Intermembrane side; TOM70 (P07213) - Mitochondrial import receptor subunit TOM70 - Saccharomyces cerevisiae (strain ATCC 204508 / S288c) (Baker's yeast) - 1 TMS - Mitochondrion outer membrane / Single-pass membrane protein; TOM40 (P23644) - Mitochondrial import receptor subunit TOM40 - Saccharomyces cerevisiae (strain ATCC 204508 / S288c) (Baker's yeast) - Mitochondrion outer membrane / Multi-pass membrane protein; TIM23 (P32897) - Mitochondrial import inner membrane translocase subunit TIM23 - Saccharomyces cerevisiae (strain ATCC 204508 / S288c) (Baker's yeast) - 3 TMS; TOM6 (P33448) - Mitochondrial import receptor subunit TOM6 - Saccharomyces cerevisiae (strain ATCC 204508 / S288c) (Baker's yeast) - 1 TMS; TOM20 (P35180) - Mitochondrial import receptor subunit TOM20 - Saccharomyces cerevisiae (strain ATCC 204508 / S288c) (Baker's yeast) - 2 TMS; MIA40 (P36046) - Mitochondrial intermembrane space import and assembly protein 40 - Saccharomyces cerevisiae (strain ATCC 204508 / S288c) (Baker's yeast) - 1 TMS - Mitochondrion inner membrane / Single-pass type II membrane protein / Intermembrane side; MGE1 (P38523) - GrpE protein homolog, mitochondrial - Saccharomyces cerevisiae (strain ATCC 204508 / S288c) (Baker's yeast) - Mitochondrion matrix; TIM17 (P39515) - Mitochondrial import inner membrane translocase subunit TIM17 - Saccharomyces cerevisiae (strain ATCC 204508 / S288c) (Baker's yeast) - 4 TMS; MDJ2 (P42834) - Mitochondrial DnaJ homolog 2 - Saccharomyces cerevisiae (strain ATCC 204508 / S288c) (Baker's yeast) - 1 TMS - Mitochondrion inner membrane; PAM16 (P42949) - Mitochondrial import inner membrane translocase subunit TIM16 - Saccharomyces cerevisiae (strain ATCC 204508 / S288c) (Baker's yeast) - Mitochondrion inner membrane / Peripheral membrane protein; TIM54 (P47045) - Mitochondrial import inner membrane translocase subunit TIM54 - Saccharomyces cerevisiae (strain ATCC 204508 / S288c) (Baker's yeast) - 2 TMS; TOM22 (P49334) - Mitochondrial import receptor subunit TOM22 - Saccharomyces cerevisiae (strain ATCC 204508 / S288c) (Baker's yeast) - 1 TMS; TIM21 (P53220) - Mitochondrial import inner membrane translocase subunit TIM21 - Saccharomyces cerevisiae (strain ATCC 204508 / S288c) (Baker's yeast) - 1 TMS - Mitochondrion inner membrane / Single-pass membrane protein; TIM13 (P53299) - Mitochondrial import inner membrane translocase subunit TIM13 - Saccharomyces cerevisiae (strain ATCC 204508 / S288c) (Baker's yeast); TOM7 (P53507) - Mitochondrial import receptor subunit TOM7 - Saccharomyces cerevisiae (strain ATCC 204508 / S288c) (Baker's yeast) - 1 TMS - Mitochondrion outer membrane / Single-pass membrane protein; TIM8 (P57744) - Mitochondrial import inner membrane translocase subunit TIM8 - Saccharomyces cerevisiae (strain ATCC 204508 / S288c) (Baker's yeast) - Mitochondrion inner membrane / Peripheral membrane protein / Intermembrane side; TOM5 (P80967) - Mitochondrial import receptor subunit TOM5 - Saccharomyces cerevisiae (strain ATCC 204508 / S288c) (Baker's yeast) - 1 TMS; TIM10 (P87108) - Mitochondrial import inner membrane translocase subunit TIM10 - Saccharomyces cerevisiae (strain ATCC 204508 / S288c) (Baker's yeast) - Mitochondrion inner membrane / Peripheral membrane protein / Intermembrane side; TIM44 (Q01852) - Mitochondrial import inner membrane translocase subunit TIM44 - Saccharomyces cerevisiae (strain ATCC 204508 / S288c) (Baker's yeast) - Mitochondrion inner membrane; TIM50 (Q02776) - Mitochondrial import inner membrane translocase subunit TIM50 - Saccharomyces cerevisiae (strain ATCC 204508 / S288c) (Baker's yeast) - 1 TMS; PAM18 (Q07914) - Mitochondrial import inner membrane translocase subunit TIM14 - Saccharomyces cerevisiae (strain ATCC 204508 / S288c) (Baker's yeast) - 1 TMS; TIM18 (Q08749) - Mitochondrial import inner membrane translocase subunit TIM18 - Saccharomyces cerevisiae (strain ATCC 204508 / S288c) (Baker's yeast) - 4 TMS; TIM22 (Q12328) - Mitochondrial import inner membrane translocase subunit TIM22 - Saccharomyces cerevisiae (strain ATCC 204508 / S288c) (Baker's yeast) - 4 TMS
Structures: 3CJH, 3DXR, 2GW1, 2FXT, 2GUZ, 2ZXT, 3A3C, 2CIU, 2MF7, 3QK9, 4QQF, 6JNF, 6UCU, 6UCV, 6K7D, 6K7E, 6K7F, 6K8Q
PMIDs: 9133739, 9169869, 17322287, 10469659, 11101512, 10995434, 11509656, 12221072, 12941692, 9236772, 8091229, 9822593, 14973126, 8955274, 9430585, 9889188, 10369662, 11483513, 11867522, 12138093, 12391147, 12637749, 12882976, 14978039, 14973127, 16039669, 16199054, 6365533, 18780730, 9090055, 9169873, 1694969, 2170106, 8380165, 9774667, 10519552, 11054285, 11502169, 14562106, 17287358, 17563356, 18407956, 9046097, 9169867, 9495346, 10397776, 10648604, 11864609, 2250717, 9169872, 10427088, 8354690, 8370462, 8050570, 10830167, 15797382, 18418384, 8344244, 9169874, 11276259, 8223428, 8132642, 8050569, 7919535, 8813765, 8641269, 15618217, 7760834, 7805891, 7991567, 8619318, 9412462, 10637294, 14562095, 8641278, 8701611, 1396562, 9169870, 8344245, 16107694, 9169875, 9217162, 9169868, 12656987, 9169871, 14517234, 14638855, 14605210, 15218029, 14981507, 16105940, 8168496, 8112465, 8022808, 8972580, 7628446, 11273703, 7483851, 14981506, 16027163, 8196765, 15620710, 12748633, 14576278, 15359280, 15364952, 15989955, 16181637, 16407407, 12437924, 12437925, 14532110, 7645347, 9325105, 9290212, 15878866, 9153758, 14504216
Pfam: PF02953, PF00515, PF02466, PF01459, PF02064, PF04281, PF11711, PF08038, PF04280, PF10642, PF00226, PF01025, PF03656, PF03031, PF08294, PF05328

3.A.8.1.2  Hydrogenosome multicomponent protein import complex.
Example: Import complex of Trichomonas vaginalis Small TIM9-10A, 74 aas, A2FKF0 Small TIM9-10B, 74 aas, A2DZ11 Tim17A/B protein, 160 aas, A2DDM1 Tim17C, 159 aas, A2FHN8 Tim17D, 157 aas, 4 TMSs, A2DXD3 Tim17-like, 170 aas, A2DS29 Tim44, 326 aas, A2F7V1 Pam16, 111 aas, A2FE18 Pam18, 117 aas, A2DFA6
Substrates: protein
Proteins: A2FKF0 - Uncharacterized protein - Trichomonas vaginalis; A2DZ11 - Uncharacterized protein - Trichomonas vaginalis; A2DDM1 - Mitochondrial import inner membrane translocase subunit Tim17 family protein - Trichomonas vaginalis - 3 TMS; A2FHN8 - Uncharacterized protein - Trichomonas vaginalis; A2DXD3 - Uncharacterized protein - Trichomonas vaginalis - 4 TMS; A2D529 - NAB2 - Ateles geoffroyi (Black-handed spider monkey); A2F7V1 - Uncharacterized protein - Trichomonas vaginalis; A2FE18 - Uncharacterized protein - Trichomonas vaginalis; A2DFA6 - DnaJ domain containing protein - Trichomonas vaginalis - 1 TMS

3.A.8.1.3  The mitochondrial Tim17/Tim 22/Tim23 protein import system. This complex mediates the translocation of transit peptide-containing proteins across the mitochondrial inner membrane and links the inner and outer membranes. It plays a role in germination (Wang et al. 2014).
Example: Protein import complex of Arabidopsis thaliana (Mouse-ear cress) Tim17 (Tim17-1) of 243 aas and 3 TMSs (Q9SP35) Tim22 (Tim22-1; MEE67) of 173 aas and 3 TMSs (A2RVP7) Tim23 (Tim23-1; Tha1) of 187 aas and 3 TMSs (Q9LNQ1)
Substrates: protein
Proteins: TIM17-1 (Q9LN27) - Mitochondrial import inner membrane translocase subunit TIM17-1 - Arabidopsis thaliana (Mouse-ear cress) - Mitochondrion inner membrane / Multi-pass membrane protein; TIM22-1 (A2RVP7) - Mitochondrial import inner membrane translocase subunit TIM22-1 - Arabidopsis thaliana (Mouse-ear cress) - 3 TMS; TIM23-1 (Q9LNQ1) - Mitochondrial import inner membrane translocase subunit TIM23-1 - Arabidopsis thaliana (Mouse-ear cress) - 3 TMS - Mitochondrion inner membrane / Multi-pass membrane protein

3.A.8.1.4  The chloroplast Tic17-2/Tic22-2/Tic23-2 complex. It brings proteins into the chloroplast (Teng et al. 2006; Kasmati et al. 2011).
Example: The Tic17/Tic22/Tic23 complex of Arabidopsis thaliana (Mouse-ear cress) Tic17-2, 243 aas and 3 or 4 TMSs, Q9SP35 Tic22-2 (HP20), 210 aas and 4 TMSs, Q94EH2 Tic23-2, 188 aas and 3 or 4 TMSs, Q38820
Substrates: protein
Proteins: TIM17-2 (Q9SP35) - Mitochondrial import inner membrane translocase subunit TIM17-2 - Arabidopsis thaliana (Mouse-ear cress) - 3 TMS - Mitochondrion inner membrane / Multi-pass membrane protein; TIM22-2 (Q94EH2) - Chloroplastic import inner membrane translocase subunit TIM22-2 - Arabidopsis thaliana (Mouse-ear cress) - 3 TMS; TIM23-2 (Q38820) - Mitochondrial import inner membrane translocase subunit TIM23-2 - Arabidopsis thaliana (Mouse-ear cress) - 3 TMS - Mitochondrion inner membrane / Multi-pass membrane protein

3.A.8.1.5  Proteins of the TIM23/TIM22/PAM complex for import of proteins across the inner mitochondrial membrane: TIM14 (Q8IBK8, 115 aas), TIM16 (Q8I3X2, 124 aas), TIM17 (Q8ILB7), TIM23 (Q8IDE0, 167 aas), TIME44 (Q8IIA9, 470 aas), TIM50 (Q8IBI8, 519 aas), TIM22 (C6KTB0, 193 aas) (Wunderlich 2022).
Example: TIM22/23 complex for protein imiport into the mitochondron of Plasmodium falciparum
Substrates: protein
Proteins: PAM18 (Q8IBK8) - Mitochondrial import inner membrane translocase subunit TIM14, putative - Plasmodium falciparum (isolate 3D7); PAM16 (Q8I3X2) - Mitochondrial import inner membrane translocase subunit TIM16, putative - Plasmodium falciparum (isolate 3D7) - 1 TMS; Q8ILB7 - Mitochondrial import inner membrane translocase subunit TIM17, putative - Plasmodium falciparum (isolate 3D7) - 3 TMS; TIM44 (Q8IIA9) - Mitochondrial import inner membrane translocase subunit TIM44, putative - Plasmodium falciparum (isolate 3D7); TIM50 (Q8IBI8) - Mitochondrial import inner membrane translocase subunit TIM50 - Plasmodium falciparum (isolate 3D7) - Membrane / Single-pass membrane protein; TIM22 (C6KTB0) - Mitochondrial import inner membrane translocase subunit TIM22 - Plasmodium falciparum (isolate 3D7) - 3 TMS; TIM23 (Q8IDE0) - Mitochondrial import inner membrane translocase subunit TIM23, putative - Plasmodium falciparum (isolate 3D7) - 3 TMS - Membrane / Multi-pass membrane protein

3.A.8.1.6  
Substrates: protein
Proteins: TIMM23 (O14925) - Mitochondrial import inner membrane translocase subunit Tim23 - Homo sapiens (Human); TIMM22 (Q9Y584) - Mitochondrial import inner membrane translocase subunit Tim22 - Homo sapiens (Human)